Enzyme: maleimide hydrolase
EC 3.5.2.16
Class: Hydrolases > Acting on carbon-nitrogen bonds, other than peptide bonds > In cyclic amides
Systematic name: cyclic-imide amidohydrolase (ring-opening)
Also called: imidase; cyclic imide hydrolase; cyclic-imide amidohydrolase (decyclicizing) [misprint]; cyclic-imide amidohydrolase (decyclizing)

Reaction:
- maleimide + H2O = maleamic acid

Reactions in KEGG:
- Maleimide + H2O <=> Maleamate (R05781)

Substrates:
- maleimide; H2O

Products:
- maleamic acid

Comment:
- Succinimide and glutarimide, and sulfur-containing cyclic imides, such as rhodanine, can also act as substrates for the enzyme from Blastobacter sp. A17p-4. The reverse, cyclization, reaction is also catalysed, but much more slowly. It has lower activity towards cyclic ureides, which are the substrates of EC 3.5.2.2, dihydropyrimidinase.

History:
- EC 3.5.2.16 created 2001

References:
- Ogawa J et al. Imidase, a dihydropyrimidinase-like enzyme involved in the metabolism of cyclic imides. Eur J Biochem 243:322-7 (1997) PMID:9030755
